A compound

## Properties
  Sequence: Thr Pro Asp Ile Asn Pro Ala Trp Tyr Ala Ser Arg Gly Ile Arg Pro Val Gly Arg Phe-NH2
  Type: Peptide
  Organism: Homo sapiens

## Classification
  Compounds with biological roles > Hormones and transmitters > Peptide hormones > Prolactin-releasing peptide
  Bioactive peptides > Hypothalamic hormones > Prolactin-releasing peptide

This compound is Prolactin-releasing peptide-31.
KEGG compound C16086

## Cross-references
  PubChem: 47205396
  ChEBI: 80300
  NIKKAJI: J2.797.719G
